A biosynthetic gene cluster
Organism: Gliocladium sp. (NCBI taxon 1955101)
Biosynthetic class: NRPS, Type I
Locus: KY359203.1
Annotation: completeness unknown, quality questionable, entry retired (Duplicate of BGC0001820).

This cluster makes verticillins (MIBiG BGC0001821).

Compounds
- verticillins: C30H28N6O4S4, 664.1055 Da; SMILES C[C@]12C(=O)N3[C@@H]4[C@](C[C@@]3(C(=O)N1C)SS2)(C5=CC=CC=C5N4)[C@]67C[C@]89C(=O)N([C@](C(=O)N8[C@H]6NC1=CC=CC=C71)(SS9)C)C; database ids pubchem:3084126

See also: BGC0001820